Ligand: Pregnenolone (made or released through CYP11A1+FDX2+FDX1+FDXR)
Organism: Homo sapiens

Receptors in cell-cell communication lists:
1. NR1I2 (Nuclear receptor subfamily 1 group I member 2): listed by CellChatDB v2, CellPhoneDB v5; Pregnenolone signalling; non-protein signaling; Signaling by Steroids; ligand-receptor